(-)-cuparene (cpd25109) in ModelSEED biochemistry

formula C15H22, charge 0, mass 202.0; SMILES Cc1ccc([C@@]2(C)CCCC2(C)C)cc1; InChIKey SLKPBCXNFNIJSV-OAHLLOKOSA-N

MetaCyc CPD-8244

Formed in:
- (-)-alpha-Cuprenene => 2 H+ + (-)-cuparene (rxn24916)
- (-)-alpha-Cuprenene + Acceptor <=> (-)-cuparene + Donor-H2 (rxn41731, EC 1.3.-.-)